# (R)-synephrine hydro-lyase (methylamine-forming)
KEGG reaction R03359

Equation:
(-)-Sympatol <=> 4-Hydroxyphenylacetaldehyde + Methylamine

Compounds:
  Methylamine (C00218, CH5N)
  (-)-Sympatol (C01869, C9H13NO2)
  4-Hydroxyphenylacetaldehyde (C03765, C8H8O2)

Substrate-product pairs:
  Methylamine / (-)-Sympatol (RC00807)
  (-)-Sympatol / 4-Hydroxyphenylacetaldehyde (RC00914)

Enzymes:
  synephrine dehydratase (EC 4.2.1.88)

Comment:
  multi-step reaction
  possibly intermediate(s)

Cross-references:
  RHEA: 32206
